MSMP
Organism: Homo sapiens
Protein name: Prostate-associated microseminoprotein

Receptors in cell-cell communication lists:
- CCR2 (C-C chemokine receptor type 2): listed by ConnectomeDB2025, LIANA consensus, NicheNet v2, connectomeDB2020; secreted ligand; inferred from the human pair; PMID 28698550